TTR: innate immunity interactions
Curated in InnateDB. Organism: Homo sapiens.

- Complex of 103 interactors (physical association). anti bait coimmunoprecipitation, peripheral blood, PMID 22278372
- HSF1 interacts with TTR (physical association; TTR dna). chromatin immunoprecipitation assay, epithelial cell, neuroblastoma cell line, PMID 24849358
- IKBKAP interacts with TTR (physical association). two hybrid, PMID 16169070; two hybrid, PMID 21900206
- TTR interacts with IL7R (physical association). anti bait coimmunoprecipitation, CD4-positive helper T cell, PMID 20167604